Curated lipid reactions of one Saccharomyces cerevisiae S288c enzyme (SwissLipids):

- hexadecanoyl-CoA + L-serine + H+ => CO2 + 3-dehydro-D-sphinganine + CoA [RHEA:14762]

Name of this entry: D4246, YD9609.16-LCB1 (Serine palmitoyltransferase 1, P25045, P40970), Saccharomyces cerevisiae S288c.